U11/U12 di-snRNP
Organism: Homo sapiens
Source: HGNC, mainclass

Members (10):
DHX15, PDCD7, RNPC3, SNRNP25, SNRNP35, SNRNP48, YBX1, ZCRB1, ZMAT5, ZRSR2